A human gene variant entry

[Variations]
- reduced expression

[Networks]
- TGFB signaling (cancer) (nt06218)
- Hepatocellular carcinoma (nt06263)

[Diseases]
- Hepatocellular carcinoma (H00048)

The variant described above: TGFBR2 reduced expression
KEGG variant 7048v2, Homo sapiens
Type: 
Gene: TGFBR2  transforming growth factor beta receptor 2

[References]
- Kiss A et al. Analysis of transforming growth factor (TGF)-alpha/epidermal growth factor receptor, hepatocyte growth Factor/c-met,TGF-beta receptor type II, and p53 expression in human hepatocellular carcinomas. Clin Cancer Res 3:1059-66 (1997) PMID:9815784
- Mamiya T et al. Reduced transforming growth factor-beta receptor II expression in hepatocellular carcinoma correlates with intrahepatic metastasis. Lab Invest 90:1339-45 (2010) doi:10.1038/labinvest.2010.105
